MNXR142874: Kinetensin 1-7 exchange

Reaction: Kinetensin 1-7 (MNXM738590) [side 1] = Kinetensin 1-7 (MNXM738590) [side 2]
Mass and charge balanced. Transport between compartments.

The same reaction in each source database:
- BiGG EX_CE5788_e (Kinetensin 1-7 exchange): Kinetensin 1-7 [model boundary] = Kinetensin 1-7 [extracellular]
